Type: protein
Organism: Homo sapiens

Curated causal relations that act on it:
SPSB2 (SPRY domain-containing SOCS box protein 2) destabilizes [this protein] by binding.
  Evidence (PMID 20603330; in vitro): We have identified SPRY domain-containing SOCS (suppressor of cytokine signaling) box protein 2 (SPSB2) as a novel negative regulator that recruits an E3 ubiquitin ligase complex to polyubiquitinate iNOS, resulting in its proteasomal degradation. A cell-free ubiquitination assay was established to demonstrate SPSB2-dependent ubiquitination of iNOS. LPS/IFN-γ–stimulated macrophage lysates from Spsb2−/− mice were used as a source of iNOS and incubated with ubiquitin and a trimeric SPSB2/elongin BC complex in the presence of E1 and E2 (UbcH5a) enzymes, Rbx2, and Cullin5 for various times.

Elongin E3-Cul-5 (complex: ELOC, ELOB, CUL5, RNF7) destabilizes [this protein] by polyubiquitination.
  Evidence (PMID 20603330; in vitro): We have identified SPRY domain-containing SOCS (suppressor of cytokine signaling) box protein 2 (SPSB2) as a novel negative regulator that recruits an E3 ubiquitin ligase complex to polyubiquitinate iNOS, resulting in its proteasomal degradation. A cell-free ubiquitination assay was established to demonstrate SPSB2-dependent ubiquitination of iNOS. LPS/IFN-γ–stimulated macrophage lysates from Spsb2−/− mice were used as a source of iNOS and incubated with ubiquitin and a trimeric SPSB2/elongin BC complex in the presence of E1 and E2 (UbcH5a) enzymes, Rbx2, and Cullin5 for various times.

CCR4-NOT complex (complex: CNOT1, CNOT3, CNOT4, CNOT9, CNOT6L, TNKS1BP1, CNOT10, CNOT2, CNOT8, CNOT7, CNOT11, CNOT6) represses the expression of [this protein] by post transcriptional regulation.
  Evidence (PMID 31320642; Homo sapiens): In addition to its role in bulk mRNA decay, CCR4-NOT can also catalyze the deadenylation or promote translational repression of specific mRNA targets to which it is recruited by RNA binding proteins, such as Nanos, Roquin and Puf/Pumilio proteins

NEDD4 (E3 ubiquitin-protein ligase NEDD4) destabilizes [this protein] by ubiquitination.
  Evidence (PMID 28585553; Homo sapiens): We find that NEDD4 targets an RNA-binding protein, [this protein], in spermatogonia to destabilize it, leading to cell differentiation. To examine whether complex formation of NEDD4 and NDFIP2 promotes [this protein] ubiquitination in vivo, FLAG tagged [this protein] was expressed in HEK293 cells with or without MYC-NEDD4 and MYC-NDFIP2.

Regulated entity: NANOS2
Identifier: P60321
Protein name: Nanos homolog 2